# cig2

Organism: Schizosaccharomyces pombe
Source: Gene Ontology annotations (PomBase)

Activated targets (1):
- cdc2 (SPBC11B10.09), cyclin-dependent protein kinase Cdk1/Cdc2: target of cyclin-dependent protein serine/threonine kinase activator activity, direct assay, during or as part of positive regulation of G1/S transition of mitotic cell cycle, PMID 8631306; target of cyclin-dependent protein serine/threonine kinase activator activity, genetic interaction, during or as part of traversing start control point of mitotic cell cycle, PMID 9552380

Regulator gene: SPAPB2B4.03, G1/S-specific B-type cyclin Cig2
